MNXR159554: Mycobactin reductase fmn

Reaction: 2 Iron III chelated mycobactin T (MNXM1092971) + FMNH2 (MNXM1107623) = FMN (MNXM1364147) + 2 Fe(2+) (MNXM1370983) + 2 a mycobactin (MNXM62700)
Not balanced or not checked.
Compounds:
- Iron III chelated mycobactin T (MNXM1092971; biggM:fe3mcbtt)
- FMNH2 (MNXM1107623; chebi:57618), C17H21N4O9P, charge -2, SMILES CC1=C(C)C=C2C(=C1)NC1=C(NC(=O)NC1=O)N2C[C@H](O)[C@H](O)[C@H](O)COP(=O)([O-])[O-]
- FMN (MNXM1364147; chebi:17621), C17H21N4O9P, charge 0, SMILES CC1=C(C)C=C2C(=C1)N=C1C(=O)NC(=O)N=C1N2C[C@H](O)[C@H](O)[C@H](O)COP(=O)(O)O
- Fe(2+) (MNXM1370983; chebi:29033), Fe, charge 2, SMILES [Fe+2]
- a mycobactin (MNXM62700; metacycM:CPD-18345), C38H56N5O10*, charge 0, SMILES [*]CCCCCCCCCC/C=C/C(=O)N(O)CCCCC(NC(=O)C1COC(C2=CC=CC=C2O)=N1)C(=O)OCCC(=O)NC1CCCCN(O)C1=O

The same reaction in each source database:
- BiGG MCBTFR2 (Mycobactin reductase fmn): 2 Fe2+ mitochondria + FMN C17H19N4O9P + 2 H+ + 2 Mycobactin T = Reduced FMN + 2 Iron III  chelated mycobactin T
